MNXR187970: reaction in the MetaNetX namespace

Reaction: 2 H(+) (MNXM1) + 2 Reduced-ferredoxins (MNXM681091) + O2 (MNXM735438) + 1-(9Z,12Z-octadecadienoyl)-2-hexadecanoyl-3-beta-D-galactosyl-sn-glycerol (MNXM7974) = 2 Oxidized-ferredoxins (MNXM588581) + 1-(9Z,12Z,15Z-octadecatrienoyl)-2-hexadecanoyl-3-beta-D-galactosyl-sn-glycerol (MNXM9567) + 2 H2O (WATER)
Mass and charge balanced.
Compounds:
- H(+) (MNXM1; mnx:PROTON), H, charge 1, SMILES [H+]
- Reduced-ferredoxins (MNXM681091; seedM:cpd28082), Fe2S2*8, charge 5, SMILES [*][*][Fe+2]1([*][*])S[Fe+3]([*][*])([*][*])S1
- O2 (MNXM735438; chebi:15379), O2, charge 0, SMILES O=O
- 1-(9Z,12Z-octadecadienoyl)-2-hexadecanoyl-3-beta-D-galactosyl-sn-glycerol (MNXM7974; slm:000500531), C43H78O10, charge 0, SMILES CCCCC/C=C\C/C=C\CCCCCCCC(=O)OC[C@H](CO[C@@H]1O[C@H](CO)[C@H](O)[C@H](O)[C@H]1O)OC(=O)CCCCCCCCCCCCCCC
- Oxidized-ferredoxins (MNXM588581; seedM:cpd27757), Fe2S2*8, charge 6, SMILES [*][*][Fe+3]1([*][*])S[Fe+3]([*][*])([*][*])S1
- 1-(9Z,12Z,15Z-octadecatrienoyl)-2-hexadecanoyl-3-beta-D-galactosyl-sn-glycerol (MNXM9567; slm:000500541), C43H76O10, charge 0, SMILES CC/C=C\C/C=C\C/C=C\CCCCCCCC(=O)OC[C@H](CO[C@@H]1O[C@H](CO)[C@H](O)[C@H](O)[C@H]1O)OC(=O)CCCCCCCCCCCCCCC
- H2O (WATER; mnx:WATER), H2O, charge 0, SMILES [H]O[H]

The same reaction in each source database:
- ModelSEED rxn48385: O2 + 2 H+ + 1-(9Z,12Z-octadecadienoyl)-2-hexadecanoyl-3-O-beta-D-galactosyl-sn-glycerol + 2 Reduced-ferredoxins = 2 H2O + 1-(9Z,12Z,15Z-octadecatrienoyl)-2-hexadecanoyl-3-O-beta-D-galactosyl-sn-glycerol + 2 Oxidized-ferredoxins
